Analysis of the MT123 genome for known mechanisms for acid tolerance under mildly and moderately acidic conditions
Contrasting effects of glutamate and branched-chain amino acid metabolism on acid tolerance in a Castellaniella isolate from acidic groundwater. Jennifer L. Goff, et al. Appl Environ Microbiol. 2026 Feb;92(2). PMC12915299, F2

Analysis of the MT123 genome for known mechanisms for acid tolerance under mildly and moderately acidic conditions. All four shown systems utilize an amino acid decarboxylase coupled to an antiporter for exchange of the decarboxylase substrate and product. Only the enzymatic steps highlighted in red are predicted in MT123 from the genome analysis. (A) Glutamate-dependent pathway. GlsA = glutaminase, GABA = gamma-aminobutyric acid, GadC = glutamate/GABA antiporter, GadA = glutamate decarboxylase A, GadB = glutamate decarboxylase B. (B) Arginine-dependent pathway. ArcD = arginine/ornithine antiporter, ArcA = arginine deiminase, ArgF = ornithine carbamoyltransferase, AllK = carbamate kinase, AdiC = arginine/agmatine antiporter, AdiA = arginine decarboxylase. (C) Lysine-dependent pathway. CadA = lysine decarboxylase, CadB = cadaverine/lysine antiporter. (D) Ornithine-dependent pathway. SpeF = ornithine decarboxylase, PotE = putrescine/ornithine antiporter. Note that the genome has a decarboxylase annotated as an arginine/lysine/ornithine decarboxylase that is a homolog to AdiA, CadA, and SpeF. In all panels: OM = outer membrane, P = periplasm, IM = inner membrane, C = cytoplasm
